Caption: The locus coeruleus (LC) projection to the hippocampus is essential for exercise-induced brain-derived neurotrophic factor (BDNF) expression. Exercise enhances hippocampal BDNF synthesis, leading to activation of the extracellular signal-related kinase (ERK) pathway, which converges on the transcription factor cyclic adenosine monophosphate (cAMP) response element binding protein (CREB). Treatment with drugs that block norepinephrine (NE) reuptake enhance noradrenergic neurotransmission, leading to activation of adenyl cyclase and cAMP, which also activates CREB, leading to transcription of a number of different genes associated with synaptic plasticity and neurogenesis. Concurrent exercise and norepinephrine reuptake inhibitor treatment could additively enhance hippocampal BDNF production and be neuroprotective. AMPA, {alpha}-amino-3-hydroxy-5-methyl-4-isoxazolepropionic acid; NMDA, N-methyl-D-aspartate; TrkB, high-affinity BDNF receptor; CamKII, calcium calmodulin kinase II; MEK1/2, mitogen-activated protein kinase kinase 2; ERK, extracellular-signal related kinase; P, phosphorylation site.
Paper: Recruiting Adaptive Cellular Stress Responses for Successful Brain Aging. Alexis M. Stranahan, et al. Nat Rev Neurosci. ;13(3):209-216. PMC4084510, F3
Pathway figure: Recruiting Adaptive Cellular Stress Responses for Successful Brain Aging
